MNXR183974: reaction in the MetaNetX namespace

Reaction: typhasterol (MNXM479117) + Reduced flavin (MNXM728242) + O2 (MNXM735438) = Flavin (MNXM729101) + castasterone (MNXM736443) + H2O (WATER)
Not balanced or not checked.
Compounds:
- typhasterol (MNXM479117; chebi:27173), C28H48O4, charge 0, SMILES CC(C)[C@H](C)[C@@H](O)[C@H](O)[C@@H](C)[C@H]1CC[C@H]2[C@@H]3CC(=O)[C@H]4C[C@H](O)CC[C@]4(C)[C@H]3CC[C@]12C
- Reduced flavin (MNXM728242; seedM:cpd21035), C12H11N4O2*, charge 0, SMILES [*]N1C2=CC(C)=C(C)C=C2NC2C(=O)NC(=O)N=C21
- O2 (MNXM735438; chebi:15379), O2, charge 0, SMILES O=O
- Flavin (MNXM729101; seedM:cpd11630), C12H9N4O2*, charge 0, SMILES [*]N1C2=CC(C)=C(C)C=C2N=C2C(=O)NC(=O)N=C21
- castasterone (MNXM736443; chebi:23051), C28H48O5, charge 0, SMILES CC(C)[C@H](C)[C@@H](O)[C@H](O)[C@@H](C)[C@H]1CC[C@H]2[C@@H]3CC(=O)[C@H]4C[C@H](O)[C@H](O)C[C@]4(C)[C@H]3CC[C@]12C
- H2O (WATER; mnx:WATER), H2O, charge 0, SMILES [H]O[H]

The same reaction in each source database:
- ModelSEED rxn41315: O2 + Typhasterol + Reduced flavin = H2O + H+ + Flavin + Castasterone
